Protoporphyrin-IX biosynthesis in Pseudomonas putida (strain ATCC 47054 / DSM 6125 / CFBP 8728 / NCIMB 11950 / KT2440)

Class: Porphyrin-containing compound metabolism

Sub-pathway: 5-aminolevulinate from L-glutamyl-tRNA(Glu)
Step 1 of 2: Glutamyl-tRNA reductase, gene hemA (PP_0732), UniProt Q88PW6, EC 1.2.1.70
  (S)-4-amino-5-oxopentanoate + tRNA(Glu) + NADP(+) = L-glutamyl-tRNA(Glu) + NADPH + H(+) [RHEA:12344]
  Function: Catalyzes the NADPH-dependent reduction of glutamyl-tRNA(Glu) to glutamate 1-semialdehyde (GSA).
  Evidence for the pathway: by sequence model
Step 2 of 2: Glutamate-1-semialdehyde 2,1-aminomutase, gene hemL (PP_4784), UniProt Q88DP0, EC 5.4.3.8
  (S)-4-amino-5-oxopentanoate = 5-aminolevulinate [RHEA:14265]
  Cofactors: pyridoxal 5'-phosphate
  Location: Cytoplasm
  Evidence for the pathway: by sequence model

Sub-pathway: coproporphyrinogen-III from 5-aminolevulinate
Step 2 of 4: Porphobilinogen deaminase, gene hemC (PP_0186), UniProt Q88RE5, EC 2.5.1.61
  4 porphobilinogen + H2O = hydroxymethylbilane + 4 NH4(+) [RHEA:13185]
  Cofactors: dipyrromethane
  Evidence for the pathway: by sequence model
Step 4 of 4: Uroporphyrinogen decarboxylase, gene hemE (PP_5074), UniProt Q88CV6, EC 4.1.1.37
  uroporphyrinogen III + 4 H(+) = coproporphyrinogen III + 4 CO2 [RHEA:19865]
  Location: Cytoplasm
  Function: Catalyzes the decarboxylation of four acetate groups of uroporphyrinogen-III to yield coproporphyrinogen-III.
  Evidence for the pathway: by sequence model

Sub-pathway: protoporphyrinogen-IX from coproporphyrinogen-III (O2 route)
Step 1 of 1: Oxygen-dependent coproporphyrinogen-III oxidase, gene hemF (PP_0073), UniProt Q88RQ6, EC 1.3.3.3
  coproporphyrinogen III + O2 + 2 H(+) = protoporphyrinogen IX + 2 CO2 + 2 H2O [RHEA:18257]
  Cofactors: a divalent metal cation
  Location: Cytoplasm
  Function: Involved in the heme biosynthesis. Catalyzes the aerobic oxidative decarboxylation of propionate groups of rings A and B of coproporphyrinogen-III to yield the vinyl groups in protoporphyrinogen-IX.
  Evidence for the pathway: by sequence model
